Text mining of the figure suggests these Homo sapiens genes: RPE, AIP, MAL, ATM, ADO, PGC, MALL

Caption: Pathway-based analysis for glycolysis, TCA cycle and pentose phosphate pathway. The bar graphs represent the distribution of fluxes in each condition shown with respect to control overnight fasting samples. Different colors correspond to different experimental conditions.
Paper: Genome-scale metabolic model of the rat liver predicts effects of diet restriction. Priyanka Baloni, et al. Sci Rep. 2019;9:9807. PMC6614411, F4
Pathway figure: Pathway-based analysis for glycolysis, TCA cycle and pentose phosphate pathway
